methacrylaldehyde (part 6 of 27)
Homo sapiens, Comparative Toxicogenomics Database, MeSH C039175

- [Acrolein co-treated with methacrylaldehyde co-treated with alpha-pinene co-treated with Ozone] results in increased oxidation of CPS1 mRNA (PMID 32699268)
- [Air Pollutants results in increased abundance of [Acrolein co-treated with methacrylaldehyde co-treated with alpha-pinene co-treated with Ozone]] which results in increased oxidation of CPS1 mRNA (PMID 32699268)
- [Acrolein co-treated with methacrylaldehyde co-treated with alpha-pinene co-treated with Ozone] results in decreased expression of CPT1B mRNA (PMID 32699268)
- [Air Pollutants results in increased abundance of [Acrolein co-treated with methacrylaldehyde co-treated with alpha-pinene co-treated with Ozone]] which results in decreased expression of CPT1B mRNA (PMID 32699268)
- [Acrolein co-treated with methacrylaldehyde co-treated with alpha-pinene co-treated with Ozone] results in increased oxidation of CRACD mRNA (PMID 32699268)
- [Air Pollutants results in increased abundance of [Acrolein co-treated with methacrylaldehyde co-treated with alpha-pinene co-treated with Ozone]] which results in increased oxidation of CRACD mRNA (PMID 32699268)
- [Acrolein co-treated with methacrylaldehyde co-treated with Ozone] results in increased expression of CRAMP1 mRNA (PMID 32845096)
- [Acrolein co-treated with methacrylaldehyde co-treated with alpha-pinene co-treated with Ozone] results in increased oxidation of CREB1 mRNA (PMID 32699268)
- [Air Pollutants results in increased abundance of [Acrolein co-treated with methacrylaldehyde co-treated with alpha-pinene co-treated with Ozone]] which results in increased oxidation of CREB1 mRNA (PMID 32699268)
- [Acrolein co-treated with methacrylaldehyde co-treated with alpha-pinene co-treated with Ozone] results in increased expression of CRELD2 mRNA (PMID 32699268)
- [Acrolein co-treated with methacrylaldehyde co-treated with Ozone] results in increased expression of CRELD2 mRNA (PMID 32845096)
- [Air Pollutants results in increased abundance of [Acrolein co-treated with methacrylaldehyde co-treated with alpha-pinene co-treated with Ozone]] which results in increased expression of CRELD2 mRNA (PMID 32699268)
- [Acrolein co-treated with methacrylaldehyde co-treated with Ozone] results in increased expression of CRKL mRNA (PMID 32845096)
- [Acrolein co-treated with methacrylaldehyde co-treated with alpha-pinene co-treated with Ozone] results in increased oxidation of CRLS1 mRNA (PMID 32699268)
- [Air Pollutants results in increased abundance of [Acrolein co-treated with methacrylaldehyde co-treated with alpha-pinene co-treated with Ozone]] which results in increased oxidation of CRLS1 mRNA (PMID 32699268)
- [Acrolein co-treated with methacrylaldehyde co-treated with alpha-pinene co-treated with Ozone] results in increased expression of CRY1 mRNA (PMID 32699268)
- [Air Pollutants results in increased abundance of [Acrolein co-treated with methacrylaldehyde co-treated with alpha-pinene co-treated with Ozone]] which results in increased expression of CRY1 mRNA (PMID 32699268)
- [Acrolein co-treated with methacrylaldehyde co-treated with Ozone] results in increased oxidation of CS mRNA (PMID 32845096)
- [Acrolein co-treated with methacrylaldehyde co-treated with alpha-pinene co-treated with Ozone] results in increased expression of CSNK1G3 mRNA (PMID 32699268)
- [Air Pollutants results in increased abundance of [Acrolein co-treated with methacrylaldehyde co-treated with alpha-pinene co-treated with Ozone]] which results in increased expression of CSNK1G3 mRNA (PMID 32699268)
- [Acrolein co-treated with methacrylaldehyde co-treated with alpha-pinene co-treated with Ozone] results in increased oxidation of CSNK2A1 mRNA (PMID 32699268)
- [Air Pollutants results in increased abundance of [Acrolein co-treated with methacrylaldehyde co-treated with alpha-pinene co-treated with Ozone]] which results in increased oxidation of CSNK2A1 mRNA (PMID 32699268)
- [Acrolein co-treated with methacrylaldehyde co-treated with alpha-pinene co-treated with Ozone] results in decreased expression of and results in increased oxidation of CSRNP1 mRNA (PMID 32699268)
- [Acrolein co-treated with methacrylaldehyde co-treated with Ozone] results in increased oxidation of CSRNP1 mRNA (PMID 32845096)
- [Air Pollutants results in increased abundance of [Acrolein co-treated with methacrylaldehyde co-treated with alpha-pinene co-treated with Ozone]] which results in decreased expression of and results in increased oxidation of CSRNP1 mRNA (PMID 32699268)
- [Acrolein co-treated with methacrylaldehyde co-treated with alpha-pinene co-treated with Ozone] results in decreased expression of CSRP1 mRNA (PMID 32699268)
- [Air Pollutants results in increased abundance of [Acrolein co-treated with methacrylaldehyde co-treated with alpha-pinene co-treated with Ozone]] which results in decreased expression of CSRP1 mRNA (PMID 32699268)
- [Acrolein co-treated with methacrylaldehyde co-treated with alpha-pinene co-treated with Ozone] results in increased oxidation of CSTF1 mRNA (PMID 32699268)
- [Air Pollutants results in increased abundance of [Acrolein co-treated with methacrylaldehyde co-treated with alpha-pinene co-treated with Ozone]] which results in increased oxidation of CSTF1 mRNA (PMID 32699268)
- [Acrolein co-treated with methacrylaldehyde co-treated with alpha-pinene co-treated with Ozone] results in increased oxidation of CSTPP1 mRNA (PMID 32699268)
- [Air Pollutants results in increased abundance of [Acrolein co-treated with methacrylaldehyde co-treated with alpha-pinene co-treated with Ozone]] which results in increased oxidation of CSTPP1 mRNA (PMID 32699268)
- [Acrolein co-treated with methacrylaldehyde co-treated with alpha-pinene co-treated with Ozone] results in increased oxidation of CTBP1 mRNA (PMID 32699268)
- [Acrolein co-treated with methacrylaldehyde co-treated with Ozone] results in increased oxidation of CTBP1 mRNA (PMID 32845096)
- [Air Pollutants results in increased abundance of [Acrolein co-treated with methacrylaldehyde co-treated with alpha-pinene co-treated with Ozone]] which results in increased oxidation of CTBP1 mRNA (PMID 32699268)
- [Acrolein co-treated with methacrylaldehyde co-treated with alpha-pinene co-treated with Ozone] results in decreased expression of CTC1 mRNA (PMID 32699268)
- [Air Pollutants results in increased abundance of [Acrolein co-treated with methacrylaldehyde co-treated with alpha-pinene co-treated with Ozone]] which results in decreased expression of CTC1 mRNA (PMID 32699268)
- [Acrolein co-treated with methacrylaldehyde co-treated with alpha-pinene co-treated with Ozone] results in decreased expression of CTCF mRNA (PMID 32699268)
- [Air Pollutants results in increased abundance of [Acrolein co-treated with methacrylaldehyde co-treated with alpha-pinene co-treated with Ozone]] which results in decreased expression of CTCF mRNA (PMID 32699268)
- [Acrolein co-treated with methacrylaldehyde co-treated with alpha-pinene co-treated with Ozone] results in increased oxidation of CTDSP1 mRNA (PMID 32699268)
- [Air Pollutants results in increased abundance of [Acrolein co-treated with methacrylaldehyde co-treated with alpha-pinene co-treated with Ozone]] which results in increased oxidation of CTDSP1 mRNA (PMID 32699268)
- [Acrolein co-treated with methacrylaldehyde co-treated with Ozone] results in increased oxidation of CTDSP2 mRNA (PMID 32845096)
- [Acrolein co-treated with methacrylaldehyde co-treated with alpha-pinene co-treated with Ozone] results in increased expression of and results in increased oxidation of CTNNA1 mRNA (PMID 32699268)
- [Acrolein co-treated with methacrylaldehyde co-treated with Ozone] results in increased expression of CTNNA1 mRNA (PMID 32845096)
- [Air Pollutants results in increased abundance of [Acrolein co-treated with methacrylaldehyde co-treated with alpha-pinene co-treated with Ozone]] which results in increased expression of and results in increased oxidation of CTNNA1 mRNA (PMID 32699268)
- [Acrolein co-treated with methacrylaldehyde co-treated with alpha-pinene co-treated with Ozone] results in increased oxidation of CTNNAL1 mRNA (PMID 32699268)
- [Air Pollutants results in increased abundance of [Acrolein co-treated with methacrylaldehyde co-treated with alpha-pinene co-treated with Ozone]] which results in increased oxidation of CTNNAL1 mRNA (PMID 32699268)
- [Acrolein co-treated with methacrylaldehyde co-treated with alpha-pinene co-treated with Ozone] affects the expression of and affects the oxidation of CTNNB1 mRNA (PMID 32699268)
- [Acrolein co-treated with methacrylaldehyde co-treated with Ozone] results in increased oxidation of CTNNB1 mRNA (PMID 32845096)
- [Air Pollutants results in increased abundance of [Acrolein co-treated with methacrylaldehyde co-treated with alpha-pinene co-treated with Ozone]] which affects the expression of and affects the oxidation of CTNNB1 mRNA (PMID 32699268)
- [Acrolein co-treated with methacrylaldehyde co-treated with alpha-pinene co-treated with Ozone] results in increased expression of and results in increased oxidation of CTNND1 mRNA (PMID 32699268)
- [Air Pollutants results in increased abundance of [Acrolein co-treated with methacrylaldehyde co-treated with alpha-pinene co-treated with Ozone]] which results in increased expression of and results in increased oxidation of CTNND1 mRNA (PMID 32699268)
- [Acrolein co-treated with methacrylaldehyde co-treated with alpha-pinene co-treated with Ozone] results in decreased expression of and results in increased oxidation of CTPS1 mRNA (PMID 32699268)
- [Air Pollutants results in increased abundance of [Acrolein co-treated with methacrylaldehyde co-treated with alpha-pinene co-treated with Ozone]] which results in decreased expression of and results in increased oxidation of CTPS1 mRNA (PMID 32699268)
- [Acrolein co-treated with methacrylaldehyde co-treated with alpha-pinene co-treated with Ozone] results in increased oxidation of CTSD mRNA (PMID 32699268)
- [Air Pollutants results in increased abundance of [Acrolein co-treated with methacrylaldehyde co-treated with alpha-pinene co-treated with Ozone]] which results in increased oxidation of CTSD mRNA (PMID 32699268)
- [Acrolein co-treated with methacrylaldehyde co-treated with alpha-pinene co-treated with Ozone] results in increased expression of CUEDC1 mRNA (PMID 32699268)
- [Acrolein co-treated with methacrylaldehyde co-treated with Ozone] results in increased expression of CUEDC1 mRNA (PMID 32845096)
- [Air Pollutants results in increased abundance of [Acrolein co-treated with methacrylaldehyde co-treated with alpha-pinene co-treated with Ozone]] which results in increased expression of CUEDC1 mRNA (PMID 32699268)
- [Acrolein co-treated with methacrylaldehyde co-treated with Ozone] results in increased oxidation of CUL1 mRNA (PMID 32845096)
- [Acrolein co-treated with methacrylaldehyde co-treated with alpha-pinene co-treated with Ozone] results in increased oxidation of CUL3 mRNA (PMID 32699268)
- [Air Pollutants results in increased abundance of [Acrolein co-treated with methacrylaldehyde co-treated with alpha-pinene co-treated with Ozone]] which results in increased oxidation of CUL3 mRNA (PMID 32699268)
- [Acrolein co-treated with methacrylaldehyde co-treated with alpha-pinene co-treated with Ozone] results in decreased expression of CUL4A mRNA (PMID 32699268)
- [Acrolein co-treated with methacrylaldehyde co-treated with Ozone] results in decreased expression of CUL4A mRNA (PMID 32845096)
- [Air Pollutants results in increased abundance of [Acrolein co-treated with methacrylaldehyde co-treated with alpha-pinene co-treated with Ozone]] which results in decreased expression of CUL4A mRNA (PMID 32699268)
- [Acrolein co-treated with methacrylaldehyde co-treated with alpha-pinene co-treated with Ozone] results in increased oxidation of CUX1 mRNA (PMID 32699268)
- [Air Pollutants results in increased abundance of [Acrolein co-treated with methacrylaldehyde co-treated with alpha-pinene co-treated with Ozone]] which results in increased oxidation of CUX1 mRNA (PMID 32699268)
- [Acrolein co-treated with methacrylaldehyde co-treated with alpha-pinene co-treated with Ozone] results in increased oxidation of CXXC1 mRNA (PMID 32699268)
- [Air Pollutants results in increased abundance of [Acrolein co-treated with methacrylaldehyde co-treated with alpha-pinene co-treated with Ozone]] which results in increased oxidation of CXXC1 mRNA (PMID 32699268)
- [Acrolein co-treated with methacrylaldehyde co-treated with alpha-pinene co-treated with Ozone] results in decreased expression of CYB561D1 mRNA (PMID 32699268)
- [Air Pollutants results in increased abundance of [Acrolein co-treated with methacrylaldehyde co-treated with alpha-pinene co-treated with Ozone]] which results in decreased expression of CYB561D1 mRNA (PMID 32699268)
- [Acrolein co-treated with methacrylaldehyde co-treated with alpha-pinene co-treated with Ozone] results in increased expression of CYB5B mRNA (PMID 32699268)
- [Air Pollutants results in increased abundance of [Acrolein co-treated with methacrylaldehyde co-treated with alpha-pinene co-treated with Ozone]] which results in increased expression of CYB5B mRNA (PMID 32699268)
- [Acrolein co-treated with methacrylaldehyde co-treated with alpha-pinene co-treated with Ozone] results in increased oxidation of CYB5D1 mRNA (PMID 32699268)
- [Air Pollutants results in increased abundance of [Acrolein co-treated with methacrylaldehyde co-treated with alpha-pinene co-treated with Ozone]] which results in increased oxidation of CYB5D1 mRNA (PMID 32699268)
- [Acrolein co-treated with methacrylaldehyde co-treated with Ozone] results in increased oxidation of CYCS mRNA (PMID 32845096)
- [Acrolein co-treated with methacrylaldehyde co-treated with alpha-pinene co-treated with Ozone] results in increased oxidation of CYP1A1 mRNA (PMID 32699268)
- [Air Pollutants results in increased abundance of [Acrolein co-treated with methacrylaldehyde co-treated with alpha-pinene co-treated with Ozone]] which results in increased oxidation of CYP1A1 mRNA (PMID 32699268)
- [Acrolein co-treated with methacrylaldehyde co-treated with alpha-pinene co-treated with Ozone] results in increased oxidation of CYP4B1 mRNA (PMID 32699268)
- [Air Pollutants results in increased abundance of [Acrolein co-treated with methacrylaldehyde co-treated with alpha-pinene co-treated with Ozone]] which results in increased oxidation of CYP4B1 mRNA (PMID 32699268)
- [Acrolein co-treated with methacrylaldehyde co-treated with alpha-pinene co-treated with Ozone] results in increased oxidation of CYTH1 mRNA (PMID 32699268)
- [Air Pollutants results in increased abundance of [Acrolein co-treated with methacrylaldehyde co-treated with alpha-pinene co-treated with Ozone]] which results in increased oxidation of CYTH1 mRNA (PMID 32699268)
- [Acrolein co-treated with methacrylaldehyde co-treated with alpha-pinene co-treated with Ozone] results in decreased expression of CYTOR mRNA (PMID 32699268)
- [Air Pollutants results in increased abundance of [Acrolein co-treated with methacrylaldehyde co-treated with alpha-pinene co-treated with Ozone]] which results in decreased expression of CYTOR mRNA (PMID 32699268)
- [Acrolein co-treated with methacrylaldehyde co-treated with alpha-pinene co-treated with Ozone] results in decreased expression of DAG1 mRNA (PMID 32699268)
- [Air Pollutants results in increased abundance of [Acrolein co-treated with methacrylaldehyde co-treated with alpha-pinene co-treated with Ozone]] which results in decreased expression of DAG1 mRNA (PMID 32699268)
- [Acrolein co-treated with methacrylaldehyde co-treated with Ozone] results in increased oxidation of DARS mRNA (PMID 32845096)
- [Acrolein co-treated with methacrylaldehyde co-treated with alpha-pinene co-treated with Ozone] results in increased oxidation of DARS1 mRNA (PMID 32699268)
- [Air Pollutants results in increased abundance of [Acrolein co-treated with methacrylaldehyde co-treated with alpha-pinene co-treated with Ozone]] which results in increased oxidation of DARS1 mRNA (PMID 32699268)
- [Acrolein co-treated with methacrylaldehyde co-treated with alpha-pinene co-treated with Ozone] affects the expression of DARS2 mRNA (PMID 32699268)
- [Air Pollutants results in increased abundance of [Acrolein co-treated with methacrylaldehyde co-treated with alpha-pinene co-treated with Ozone]] which affects the expression of DARS2 mRNA (PMID 32699268)
- [Acrolein co-treated with methacrylaldehyde co-treated with alpha-pinene co-treated with Ozone] results in increased oxidation of DAXX mRNA (PMID 32699268)
- [Acrolein co-treated with methacrylaldehyde co-treated with Ozone] results in increased oxidation of DAXX mRNA (PMID 32845096)
- [Air Pollutants results in increased abundance of [Acrolein co-treated with methacrylaldehyde co-treated with alpha-pinene co-treated with Ozone]] which results in increased oxidation of DAXX mRNA (PMID 32699268)
- [Acrolein co-treated with methacrylaldehyde co-treated with alpha-pinene co-treated with Ozone] results in increased oxidation of DBF4 mRNA (PMID 32699268)
- [Air Pollutants results in increased abundance of [Acrolein co-treated with methacrylaldehyde co-treated with alpha-pinene co-treated with Ozone]] which results in increased oxidation of DBF4 mRNA (PMID 32699268)
- [Acrolein co-treated with methacrylaldehyde co-treated with alpha-pinene co-treated with Ozone] results in decreased expression of DCAF11 mRNA (PMID 32699268)
- [Acrolein co-treated with methacrylaldehyde co-treated with Ozone] results in decreased expression of DCAF11 mRNA (PMID 32845096)
- [Air Pollutants results in increased abundance of [Acrolein co-treated with methacrylaldehyde co-treated with alpha-pinene co-treated with Ozone]] which results in decreased expression of DCAF11 mRNA (PMID 32699268)
- [Acrolein co-treated with methacrylaldehyde co-treated with alpha-pinene co-treated with Ozone] results in increased oxidation of DCAF12 mRNA (PMID 32699268)
- [Air Pollutants results in increased abundance of [Acrolein co-treated with methacrylaldehyde co-treated with alpha-pinene co-treated with Ozone]] which results in increased oxidation of DCAF12 mRNA (PMID 32699268)
- [Acrolein co-treated with methacrylaldehyde co-treated with alpha-pinene co-treated with Ozone] results in decreased expression of DCAF13 mRNA (PMID 32699268)
- [Air Pollutants results in increased abundance of [Acrolein co-treated with methacrylaldehyde co-treated with alpha-pinene co-treated with Ozone]] which results in decreased expression of DCAF13 mRNA (PMID 32699268)
- [Acrolein co-treated with methacrylaldehyde co-treated with alpha-pinene co-treated with Ozone] results in decreased expression of DCAKD mRNA (PMID 32699268)
- [Air Pollutants results in increased abundance of [Acrolein co-treated with methacrylaldehyde co-treated with alpha-pinene co-treated with Ozone]] which results in decreased expression of DCAKD mRNA (PMID 32699268)
- [Acrolein co-treated with methacrylaldehyde co-treated with alpha-pinene co-treated with Ozone] results in increased oxidation of DCK mRNA (PMID 32699268)
- [Air Pollutants results in increased abundance of [Acrolein co-treated with methacrylaldehyde co-treated with alpha-pinene co-treated with Ozone]] which results in increased oxidation of DCK mRNA (PMID 32699268)
- [Acrolein co-treated with methacrylaldehyde co-treated with alpha-pinene co-treated with Ozone] results in increased oxidation of DCTD mRNA (PMID 32699268)
- [Air Pollutants results in increased abundance of [Acrolein co-treated with methacrylaldehyde co-treated with alpha-pinene co-treated with Ozone]] which results in increased oxidation of DCTD mRNA (PMID 32699268)
- [Acrolein co-treated with methacrylaldehyde co-treated with alpha-pinene co-treated with Ozone] results in increased oxidation of DCTN1 mRNA (PMID 32699268)
- [Air Pollutants results in increased abundance of [Acrolein co-treated with methacrylaldehyde co-treated with alpha-pinene co-treated with Ozone]] which results in increased oxidation of DCTN1 mRNA (PMID 32699268)
- [Acrolein co-treated with methacrylaldehyde co-treated with alpha-pinene co-treated with Ozone] results in increased oxidation of DCTN2 mRNA (PMID 32699268)
- [Acrolein co-treated with methacrylaldehyde co-treated with Ozone] results in increased oxidation of DCTN2 mRNA (PMID 32845096)
- [Air Pollutants results in increased abundance of [Acrolein co-treated with methacrylaldehyde co-treated with alpha-pinene co-treated with Ozone]] which results in increased oxidation of DCTN2 mRNA (PMID 32699268)
- [Acrolein co-treated with methacrylaldehyde co-treated with alpha-pinene co-treated with Ozone] results in decreased expression of and results in increased oxidation of DCUN1D5 mRNA (PMID 32699268)
- [Air Pollutants results in increased abundance of [Acrolein co-treated with methacrylaldehyde co-treated with alpha-pinene co-treated with Ozone]] which results in decreased expression of and results in increased oxidation of DCUN1D5 mRNA (PMID 32699268)
- [Acrolein co-treated with methacrylaldehyde co-treated with alpha-pinene co-treated with Ozone] results in increased expression of DDIAS mRNA (PMID 32699268)
- [Air Pollutants results in increased abundance of [Acrolein co-treated with methacrylaldehyde co-treated with alpha-pinene co-treated with Ozone]] which results in increased expression of DDIAS mRNA (PMID 32699268)
- [Acrolein co-treated with methacrylaldehyde co-treated with alpha-pinene co-treated with Ozone] results in increased expression of DDOST mRNA (PMID 32699268)
- [Air Pollutants results in increased abundance of [Acrolein co-treated with methacrylaldehyde co-treated with alpha-pinene co-treated with Ozone]] which results in increased expression of DDOST mRNA (PMID 32699268)
- [Acrolein co-treated with methacrylaldehyde co-treated with alpha-pinene co-treated with Ozone] results in increased expression of DDX10 mRNA (PMID 32699268)
- [Air Pollutants results in increased abundance of [Acrolein co-treated with methacrylaldehyde co-treated with alpha-pinene co-treated with Ozone]] which results in increased expression of DDX10 mRNA (PMID 32699268)
- [Acrolein co-treated with methacrylaldehyde co-treated with alpha-pinene co-treated with Ozone] results in decreased expression of and results in increased oxidation of DDX17 mRNA (PMID 32699268)
- [Acrolein co-treated with methacrylaldehyde co-treated with Ozone] results in increased expression of and results in increased oxidation of DDX17 mRNA (PMID 32845096)
- [Air Pollutants results in increased abundance of [Acrolein co-treated with methacrylaldehyde co-treated with alpha-pinene co-treated with Ozone]] which results in decreased expression of and results in increased oxidation of DDX17 mRNA (PMID 32699268)
- [Acrolein co-treated with methacrylaldehyde co-treated with alpha-pinene co-treated with Ozone] results in increased oxidation of DDX23 mRNA (PMID 32699268)
- [Air Pollutants results in increased abundance of [Acrolein co-treated with methacrylaldehyde co-treated with alpha-pinene co-treated with Ozone]] which results in increased oxidation of DDX23 mRNA (PMID 32699268)
- [Acrolein co-treated with methacrylaldehyde co-treated with alpha-pinene co-treated with Ozone] affects the expression of and affects the oxidation of DDX3X mRNA (PMID 32699268)
- [Acrolein co-treated with methacrylaldehyde co-treated with Ozone] results in increased oxidation of DDX3X mRNA (PMID 32845096)
- [Air Pollutants results in increased abundance of [Acrolein co-treated with methacrylaldehyde co-treated with alpha-pinene co-treated with Ozone]] which affects the expression of and affects the oxidation of DDX3X mRNA (PMID 32699268)
- [Acrolein co-treated with methacrylaldehyde co-treated with Ozone] results in increased oxidation of DDX3Y mRNA (PMID 32845096)
- [Acrolein co-treated with methacrylaldehyde co-treated with alpha-pinene co-treated with Ozone] results in increased oxidation of DDX41 mRNA (PMID 32699268)
- [Air Pollutants results in increased abundance of [Acrolein co-treated with methacrylaldehyde co-treated with alpha-pinene co-treated with Ozone]] which results in increased oxidation of DDX41 mRNA (PMID 32699268)
- [Acrolein co-treated with methacrylaldehyde co-treated with alpha-pinene co-treated with Ozone] results in increased oxidation of DDX42 mRNA (PMID 32699268)
- [Air Pollutants results in increased abundance of [Acrolein co-treated with methacrylaldehyde co-treated with alpha-pinene co-treated with Ozone]] which results in increased oxidation of DDX42 mRNA (PMID 32699268)
- [Acrolein co-treated with methacrylaldehyde co-treated with alpha-pinene co-treated with Ozone] results in increased oxidation of DDX46 mRNA (PMID 32699268)
- [Air Pollutants results in increased abundance of [Acrolein co-treated with methacrylaldehyde co-treated with alpha-pinene co-treated with Ozone]] which results in increased oxidation of DDX46 mRNA (PMID 32699268)
- [Acrolein co-treated with methacrylaldehyde co-treated with alpha-pinene co-treated with Ozone] affects the expression of and affects the oxidation of DDX5 mRNA (PMID 32699268)
- [Air Pollutants results in increased abundance of [Acrolein co-treated with methacrylaldehyde co-treated with alpha-pinene co-treated with Ozone]] which affects the expression of and affects the oxidation of DDX5 mRNA (PMID 32699268)
- [Acrolein co-treated with methacrylaldehyde co-treated with alpha-pinene co-treated with Ozone] results in increased oxidation of DDX55 mRNA (PMID 32699268)
- [Air Pollutants results in increased abundance of [Acrolein co-treated with methacrylaldehyde co-treated with alpha-pinene co-treated with Ozone]] which results in increased oxidation of DDX55 mRNA (PMID 32699268)
- [Acrolein co-treated with methacrylaldehyde co-treated with alpha-pinene co-treated with Ozone] results in increased oxidation of DDX56 mRNA (PMID 32699268)
- [Acrolein co-treated with methacrylaldehyde co-treated with Ozone] results in increased oxidation of DDX56 mRNA (PMID 32845096)
- [Air Pollutants results in increased abundance of [Acrolein co-treated with methacrylaldehyde co-treated with alpha-pinene co-treated with Ozone]] which results in increased oxidation of DDX56 mRNA (PMID 32699268)
- [Acrolein co-treated with methacrylaldehyde co-treated with alpha-pinene co-treated with Ozone] results in increased oxidation of DENND3 mRNA (PMID 32699268)
- [Acrolein co-treated with methacrylaldehyde co-treated with Ozone] results in increased oxidation of DENND3 mRNA (PMID 32845096)
- [Air Pollutants results in increased abundance of [Acrolein co-treated with methacrylaldehyde co-treated with alpha-pinene co-treated with Ozone]] which results in increased oxidation of DENND3 mRNA (PMID 32699268)
- [Acrolein co-treated with methacrylaldehyde co-treated with alpha-pinene co-treated with Ozone] results in decreased expression of DET1 mRNA (PMID 32699268)
- [Air Pollutants results in increased abundance of [Acrolein co-treated with methacrylaldehyde co-treated with alpha-pinene co-treated with Ozone]] which results in decreased expression of DET1 mRNA (PMID 32699268)
- [Acrolein co-treated with methacrylaldehyde co-treated with alpha-pinene co-treated with Ozone] results in decreased expression of DEXI mRNA (PMID 32699268)
- [Air Pollutants results in increased abundance of [Acrolein co-treated with methacrylaldehyde co-treated with alpha-pinene co-treated with Ozone]] which results in decreased expression of DEXI mRNA (PMID 32699268)
- [Acrolein co-treated with methacrylaldehyde co-treated with alpha-pinene co-treated with Ozone] results in increased oxidation of DGCR8 mRNA (PMID 32699268)
- [Acrolein co-treated with methacrylaldehyde co-treated with Ozone] results in increased oxidation of DGCR8 mRNA (PMID 32845096)
- [Air Pollutants results in increased abundance of [Acrolein co-treated with methacrylaldehyde co-treated with alpha-pinene co-treated with Ozone]] which results in increased oxidation of DGCR8 mRNA (PMID 32699268)
- [Acrolein co-treated with methacrylaldehyde co-treated with alpha-pinene co-treated with Ozone] results in increased oxidation of DGKA mRNA (PMID 32699268)
- [Air Pollutants results in increased abundance of [Acrolein co-treated with methacrylaldehyde co-treated with alpha-pinene co-treated with Ozone]] which results in increased oxidation of DGKA mRNA (PMID 32699268)
- [Acrolein co-treated with methacrylaldehyde co-treated with alpha-pinene co-treated with Ozone] results in decreased expression of DGKH mRNA (PMID 32699268)
- [Air Pollutants results in increased abundance of [Acrolein co-treated with methacrylaldehyde co-treated with alpha-pinene co-treated with Ozone]] which results in decreased expression of DGKH mRNA (PMID 32699268)
- [Acrolein co-treated with methacrylaldehyde co-treated with alpha-pinene co-treated with Ozone] results in decreased expression of and results in increased oxidation of DGLUCY mRNA (PMID 32699268)
- [Acrolein co-treated with methacrylaldehyde co-treated with Ozone] results in decreased expression of and results in increased oxidation of DGLUCY mRNA (PMID 32845096)
